Compound: N-Formyl amino acid
KEGG compound C02853

[Properties]
- Formula: C3H4NO3R

[Cross-references]
- PubChem: 5791
- ChEBI: 50759
